# mmu-miR-100-5p

Organism: Homo sapiens
Source: miRTarBase
Content: experimentally tested microRNA to target interactions; genes are those of the organism named

Repressed targets with strong evidence (1):
- MTOR (mechanistic target of rapamycin kinase): Immunohistochemistry, Microarray, qRT-PCR, Western blot; PMID 21339483
